Organism: Salmonella agona (strain SL483)

Sub-pathway: ppGpp from GTP
Step 2 of 2: Guanosine-5'-triphosphate,3'-diphosphate pyrophosphatase, gene gppA (SeAg_B4140), UniProt B5EZ39, EC 3.6.1.40
  guanosine 3'-diphosphate 5'-triphosphate + H2O = guanosine 3',5'-bis(diphosphate) + phosphate + H(+) [RHEA:13073]
  Evidence for the pathway: by sequence model

Pathway: ppGpp biosynthesis (purine metabolism) in Salmonella agona (strain SL483).
